Pathway: glycerol degradation via glycerol kinase pathway
Organism: Solidesulfovibrio magneticus (strain ATCC 700980 / DSM 13731 / RS-1) (Desulfovibrio magneticus)

Class: Polyol metabolism

Sub-pathway: sn-glycerol 3-phosphate from glycerol
Step 1 of 1: Glycerol kinase, gene glpK (DMR_27730), UniProt C4XGV9, EC 2.7.1.30
  glycerol + ATP = sn-glycerol 3-phosphate + ADP + H(+) [RHEA:21644]
  Regulation: Inhibited by fructose 1,6-bisphosphate (FBP).
  Evidence for the pathway: by sequence model
